# TCP-1 chaperonin
Organism: Homo sapiens
Source: UniProt family, family

Members (14):
BBS10, BBS12, CCT2, CCT3, CCT4, CCT5, CCT6A, CCT6B, CCT7, CCT8, CCT8L1P, CCT8L2, MKKS, TCP1